Curated chemical-gene interactions, Comparative Toxicogenomics Database
Organism: Homo sapiens

The compound results in decreased expression of mRNA:
- ALDH1A2, EYA1, FOXC2, MEOX1, MESP2, PAX3, TCF15, UNCX (PMID 31711903)

The compound results in increased expression of mRNA:
- FGF8, HOXB7, HOXB9, NEUROG2, OLIG3, PAX6 (PMID 31711903)
- UCP1 (PMID 14518702)

The compound results in increased expression of protein:
- CRP, MMP9, MPO (PMID 19891054)
- GFAP, SYP (PMID 19358275)

The compound results in decreased activity of protein:
- CYP1A1, CYP1B1 (PMID 33814510)
- TERT (PMID 19358275)

The compound binds to protein:
- ALB (PMID 15814459)
- HLA-C (PMID 19629158)

Interactions in context:
- [Estradiol results in decreased activity of ABCG2 protein] which results in increased uptake of the compound (PMID 25844889)
- [isopropyl 5,12-hydroxypentadeca-8,10-dien-6,14-diynoate results in decreased activity of ABCG2 protein] which results in increased uptake of the compound (PMID 25844889)
- [ADH1A protein binds to ADH1A protein] which results in increased metabolism of the compound (PMID 12399160)
- the compound inhibits the reaction [Heme binds to ALB protein] (PMID 16336266)
- Heme inhibits the reaction [the compound binds to ALB protein] (PMID 16336266)
- HLA-B gene polymorphism results in increased susceptibility to the compound (PMID 11943262)
- HLA-B protein affects the susceptibility to the compound (PMID 15024131)
- HLA-B protein alternative form results in increased susceptibility to the compound (PMID 34606953)
- [HLA-B protein alternative form results in increased susceptibility to the compound] which results in increased expression of PDCD1 (PMID 34606953)
- HLA-B protein polymorphism results in increased susceptibility to the compound (PMID 23541086)
- [HLA-B protein polymorphism results in increased susceptibility to the compound] which results in increased secretion of IFNG protein (PMID 23541086)
- [HLA-B protein polymorphism results in increased susceptibility to the compound] which results in increased secretion of IL13 protein (PMID 23541086)
- [HLA-B protein polymorphism results in increased susceptibility to the compound] which results in increased secretion of TNF protein (PMID 23541086)
- IL4 protein affects the susceptibility to the compound (PMID 15867870)
- [Quinine results in decreased activity of SLC22A1] which results in decreased uptake of the compound (PMID 25844889)

Effects on cell and tissue processes:
- the compound affects cell differentiation, in Embryo, Mammalian, Stem Cells (PMID 31711903)
- the compound results in decreased cell population proliferation, in Embryo, Mammalian, Stem Cells (PMID 31711903)
- [HLA-B protein alternative form results in increased susceptibility to the compound] which results in increased T cell activation, in CD8-Positive T-Lymphocytes (PMID 34606953)

Compound: abacavir (MeSH C106538)
